Increase, leukocyte adherence leads to Activate, leukocyte
Key event relationship 1477, AOP-Wiki
Upstream event: Increase, leukocyte adherence
Downstream event: Activate, leukocyte

Part of:
- Gastric ulcer formation (AOP 217)